Procaine
Homo sapiens, Comparative Toxicogenomics Database, MeSH D011343

Procaine results in increased phosphorylation of protein:
- AKT1, ITPR1, MAPK1, MAPK3, PLCG1 (PMID 32061592)

Procaine results in increased expression of mRNA:
- ALPL, ESR1 (PMID 22083529)

Procaine results in decreased expression of protein:
- CDH5 (PMID 32061592)

Procaine results in increased activity of protein:
- NR1I2 (PMID 25455453)

Interactions in context:
- HRH1 protein affects the reaction [Procaine results in increased phosphorylation of AKT1 protein] (PMID 32061592)
- HRH1 protein affects the reaction [Procaine results in decreased expression of CDH5 protein] (PMID 32061592)
- CES2 protein results in increased hydrolysis of Procaine (PMID 15475733, 9300133)
- HRH1 protein affects the reaction [Procaine results in increased phosphorylation of ITPR1 protein] (PMID 32061592)
- HRH1 protein affects the reaction [Procaine results in increased phosphorylation of MAPK1 protein] (PMID 32061592)
- HRH1 protein affects the reaction [Procaine results in increased phosphorylation of MAPK3 protein] (PMID 32061592)
- HRH1 protein affects the reaction [Procaine results in increased phosphorylation of PLCG1 protein] (PMID 32061592)
- HRH1 protein affects the reaction [Procaine results in increased transport of fluorescein isothiocyanate bovine serum albumin] (PMID 32061592)
- HRH1 protein binds to Procaine (PMID 32061592)
- [HRH1 protein binds to Procaine] which results in increased import of Calcium (PMID 32061592)

Effects on cell and tissue processes:
- HRH1 protein affects the reaction [Procaine results in increased actin filament binding], in Human Umbilical Vein Endothelial Cells (PMID 32061592)
- Procaine results in increased actin filament binding, in Human Umbilical Vein Endothelial Cells (PMID 32061592)
- Procaine results in increased apoptotic process, in Nervous System, Cell Line, Tumor (PMID 19224816)
- HRH1 protein affects the reaction [Procaine results in increased calcium ion import], in Human Umbilical Vein Endothelial Cells (PMID 32061592)
- [HRH1 protein binds to Procaine] which results in increased calcium ion import, in HEK293 Cells, Intracellular Space (PMID 32061592)
- Procaine results in increased calcium ion import, in Human Umbilical Vein Endothelial Cells (PMID 32061592)
- Procaine results in decreased calcium-mediated signaling, in Nervous System, Cell Line, Tumor (PMID 19224816)
- HRH1 protein affects the reaction [Procaine affects establishment of endothelial barrier], in Human Umbilical Vein Endothelial Cells (PMID 32061592)
- Procaine affects establishment of endothelial barrier, in Human Umbilical Vein Endothelial Cells (PMID 32061592)
- Procaine affects positive regulation of cell differentiation, in HL-60 Cells (PMID 3180082)
